Candidate Homo sapiens genes, from OCR of the figure and alias matching: MICE, SIRT1, MTOR

Caption: Caloric restriction, exercise and AdipoR pathway activate AMPK–SIRT1 and PPAR pathways, which may increase longevity in humans. Genetic studies using yeasts, worms and flies suggest that AMPK and SIRT1 pathways are implicated at the molecular level as signaling pathways that contribute to longevity through caloric restriction. SIRT1 deacetylates and activates transcription factor Foxo1 thus reducing stress responses, whereas AMPK prolongs lifespan by suppressing serine/threonine kinase mTOR, which regulates protein synthesis and cell cycle. In humans as well, adiponectin/AdipoR signaling is shown to activate the AMPK–SIRT1 pathway as well as to positively regulate the PPAR pathway thus alleviating oxidative stress in organs. Increased activation of adiponectin and AdipoRs pathways like exercise may have beneficial effects on healthy longevity and obesity-related diseases, such as type 2 diabetes, cardiovascular diseases (CVD) and cancers.
Paper: Adiponectin/adiponectin receptor in disease and aging. Masato Iwabu, et al. NPJ Aging Mech Dis. 2015;1:15013. PMC5514982, Figure 1
Pathway figure: Caloric restriction, exercise and AdipoR pathway activate AMPK–SIRT1 and PPAR pathways, which may increase longevity in humans
